A biochemical reaction

[Equation]
Thioredoxin + 3'-Phosphoadenylyl sulfate <=> Thioredoxin disulfide + Sulfite + Adenosine 3',5'-bisphosphate

[Compounds]
3'-Phosphoadenylyl sulfate (C00053, C10H15N5O13P2S)
Adenosine 3',5'-bisphosphate (C00054, C10H15N5O10P2)
Sulfite (C00094, H2SO3)
Thioredoxin (C00342, C10H14N4O4S2R4)
Thioredoxin disulfide (C00343, C10H12N4O4S2R4)

[Substrate-product pairs]
3'-Phosphoadenylyl sulfate / Adenosine 3',5'-bisphosphate (RC00007)
Thioredoxin / Thioredoxin disulfide (RC00013)
3'-Phosphoadenylyl sulfate / Sulfite (RC02862)

[Pathways]
Sulfur metabolism (map00920)
Metabolic pathways (map01100)
Microbial metabolism in diverse environments (map01120)
Sulfur cycle (map01320)

[Modules]
Assimilatory sulfate reduction, sulfate => H2S (M00176)

Name of this reaction: adenosine 3',5'-bisphosphate,sulfite:oxidized-thioredoxin oxidoreductase (3'-phosphoadenosine-5'-phosphosulfate -forming)
KEGG reaction R02021

[Enzymes]
1.8.99.5 Transferred to (EC 1.8.4.8)

[Orthologs]
phosphoadenosine phosphosulfate reductase (cysH, K00390): budding yeast MET16; E. coli cysH

[Cross-references]
RHEA: 11727
